etfa (ZFIN:ZDB-GENE-030131-4449)
GO-CAM causal activity model. Organism: Danio rerio.

Annotated activities:
- etfa acts causally upstream of or within animal organ morphogenesis [mutant phenotype: PMID 23785301]
- etfa acts causally upstream of or within mitochondrion organization [mutant phenotype: PMID 23785301]
- etfa acts causally upstream of or within regulation of fatty acid beta-oxidation [mutant phenotype: PMID 23785301]